Astrocytes are required for the activation of the MAPK pathway by GM1 in neurons
Gangliosides: Treatment Avenues in Neurodegenerative Disease. Pierre J. Magistretti, et al. Front Neurol. 2019;10:859. PMC6691137, F1

Possible Homo sapiens genes, matched automatically to the figure's text: NTRK2, MAPK3, MAPK1, EGR1, BDNF, BDNF-AS, ARC, NOL3
